Caption: Roles of ectonucleotidases in sequential activation of purinergic receptors. In cells co-expressing P2XRs, P2YRs, and ARs, the ectonucleotide cascade leads to sequential activation of receptors. Scheme illustrates signaling cascade in a fraction of pituitary lactotrophs. (i) Activation of P2X4Rs by ATP leads to cation influx and predominantly Na+-dependent depolarization of the cell membrane. This in turn facilitates action potential firing and Ca2+ influx through voltage-gated calcium (Cav) channels. In cells with activated inositol 1,4,5-triphosphate (IP3)-dependent channels, this Ca2+ influx can stimulate or inhibit opening of these channels (not shown), (ii) E-NTPDase-mediated generation of ADP leads to the subsequent activation of Ca2+-mobilizing P2Y1Rs coupled to phospholipase C (PLC) signaling pathway, generation of diacylycerol (DAG) and IP3, and IP3-dependent Ca2+ release from ER. The released Ca2+ triggers transient hyperpolarization of the cell membrane mediated by calcium-activated SK type K+ channels, followed by a sustained depolarization of the plasma membrane through still not identified channels. These could be the store operated Orai channels or PLC signaling-dependent activation of TRP channels. Both Ca2+ release from ER and Ca2+ influx through Cav channels further stimulates hormone secretion (not shown). (iii) Ecto-5′-nucleotidase-mediated generation of adenosine leads to stimulation of Gi/o-coupled A1Rs. The α subunit of heterotrimeric Gi/o proteins inhibits adenylyl cyclase-mediated generation of cAMP (shown in the top part of the cell membrane), an intracellular messenger that in hypothalamic and pituitary cells facilitates electrical activity by stimulating hyperpolarization-activated cyclic nucleotide-regulated channels and inhibiting inward rectifying K (Kir) channels (not shown). The Gi/o-βγ dimmer also helps terminating the P2R-induced facilitation of electrical activity by stimulating Kir channels and inhibiting Cav channels. Such inhibition could help limit the physiological impact of prolonged activation of PXRs on lactotroph excitability. A three-receptor pathway may also be operative in some lateral and posterior hypothalamic neurons, whereas other pituitary cells and vasopressinergic neurons co-express P2X2R and A1Rs. Black arrows indicate stimulatory action, and red lines indicate inhibitory actions.
Paper: Purinergic Regulation of Hypothalamo-Pituitary Functions. Stanko S. Stojilkovic. Trends Endocrinol Metab. ;20(9):460-468. PMC2766266, Figure 4
Pathway figure: Roles of ectonucleotidases in sequential activation of purinergic receptors
